Pathway: ubiquinone biosynthesis
Organism: Citrifermentans bemidjiense (strain ATCC BAA-1014 / DSM 16622 / JCM 12645 / Bem) (Geobacter bemidjiensis)

Class: Cofactor biosynthesis

Member: Ubiquinone/menaquinone biosynthesis C-methyltransferase UbiE, gene ubiE (Gbem_0894), UniProt B5EFL1, EC 2.1.1.163, 2.1.1.201
  a 2-demethylmenaquinol + S-adenosyl-L-methionine = a menaquinol + S-adenosyl-L-homocysteine + H(+) [RHEA:42640]
  a 2-methoxy-6-(all-trans-polyprenyl)benzene-1,4-diol + S-adenosyl-L-methionine = a 5-methoxy-2-methyl-3-(all-trans-polyprenyl)benzene-1,4-diol + S-adenosyl-L-homocysteine + H(+) [RHEA:28286]
  Function: Methyltransferase required for the conversion of demethylmenaquinol (DMKH2) to menaquinol (MKH2) and the conversion of 2-polyprenyl-6-methoxy-1,4-benzoquinol (DDMQH2) to 2-polyprenyl-3-methyl-6-methoxy-1,4-benzoquinol (DMQH2).
  Evidence for the pathway: by sequence model
